EC 2.3.1.219: demethoxycurcumin synthase (BRENDA)
Reaction: 4-Coumaroyl-CoA + (4-coumaroyl)acetyl-CoA + H2O = 2 CoA + bisdemethoxycurcumin + CO2
Class: Transferases > Acyltransferases > Transferring groups other than aminoacyl groups
Synonyms: curcumin synthase, CURS, CURS1, CURS2, CURS3
KEGG pathways: Biosynthesis of secondary metabolites; Stilbenoid, diarylheptanoid and gingerol biosynthesis

Katsuyama, Y.; Kita, T.; Horinouchi, S. Identification and characterization of multiple curcumin synthases from the herb Curcuma longa (2009), FEBS Lett., 583, 2799-2803.
Organisms: Curcuma longa
Protein: CURS1 (C0SVZ6), CURS2 (C6L7V8), CURS3 (C6L7V9) (CURS1 (C0SVZ6): CURS1; CURS2 (C6L7V8): CURS2; CURS3 (C6L7V9): CURS3)
Reaction and mechanism: 4-coumaroyl-CoA + (4-coumaroyl)acetyl-CoA + H2O = 2 CoA + bisdemethoxycurcumin + CO2 ((2)); 4-coumaroyl-CoA + feruloylacetyl-CoA + H2O = 2 CoA + demethoxycurcumin + CO2 ((1))
Natural substrates and products: (4-coumaroyl)acetyl-CoA + 4-coumaroyl-CoA + H2O -> bisdemethoxycurcumin + 2 CO2 + CoA (preferred activity of CURS3); 4-coumaroyl-CoA + feruloylacetyl-CoA -> demethoxycurcumin + CO2 + CoA (preferred activity of CURS3)
Substrates and products: substrate specificity, overview. CURS2 prefers feruloyl-CoA as a starter substrate, cf. EC 2.3.1.217, while CURS3 is equally active with both feruloyl-CoA and 4-coumaroyl-CoA. Thus, CURS2 synthesizes curcumin or demethoxycurcumin and CURS3 synthesizes curcumin, bisdemethoxycurcumin and demethoxycurcumin; substrate specificity, overview. CURS2 prefers feruloyl-CoA as a starter substrate, while CURS3 is equally active with both feruloyl-CoA and 4-coumaroyl-CoA, cf. EC 2.3.1.217. Thus, CURS2 synthesizes curcumin or demethoxycurcumin and CURS3 synthesizes curcumin, bisdemethoxycurcumin and demethoxycurcumin
KM: 0.0034 mM for 4-coumaroyl-CoA (pH 7.5, 37°C, CURS2); 0.089 mM for 4-coumaroyl-CoA (pH 7.5, 37°C, CURS2); 0.189 mM for 4-coumaroyl-CoA (pH 7.5, 37°C, CURS2)
kcat: 0.006 s-1 for 4-coumaroyl-CoA (pH 7.5, 37°C, CURS2); 0.0142 s-1 for 4-coumaroyl-CoA (pH 7.5, 37°C, CURS2); 0.0157 s-1 for 4-coumaroyl-CoA (pH 7.5, 37°C, CURS2)
kcat/KM: 0.075 mM-1 s-1 for 4-coumaroyl-CoA (pH 7.5, 37°C, CURS2); 0.176 mM-1 s-1 for 4-coumaroyl-CoA (pH 7.5, 37°C, CURS2); 1.742 mM-1 s-1 for 4-coumaroyl-CoA (pH 7.5, 37°C, CURS2)
Function: evolution (the enzyme belongs to the Type III polyketide synthase family. A Cys-His-Asn catalytic triad is conserved in all known type III PKSs)
Source tissue: leaf; rhizome
pH optimum: 7.5 (assay at)
Temperature optimum: 37 °C (assay at)
Cloning: CURS1, DNA and amino acid sequence determination and analysis, expression analysis by quantitative real time PCR; CURS2, DNA and amino acid sequence determination and analysis, expression analysis by quantitative real time PCR; CURS3, DNA and amino acid sequence determination and analysis, expression analysis by quantitative real time PCR
Names used: CURS1; CURS2; CURS3

Katsuyama, Y.; Kita, T.; Funa, N.; Horinouchi, S. Curcuminoid biosynthesis by two type III polyketide synthases in the herb Curcuma longa (2009), J. Biol. Chem., 284, 11160-11170.
Organisms: Curcuma longa
Natural substrates and products: (4-coumaroyl)acetyl-CoA + 4-coumaroyl-CoA + H2O -> bisdemethoxycurcumin + CO2 + CoA; (4-coumaroyl)acetyl-CoA + feruloyl-CoA + H2O -> demethoxycurcumin + CO2 + CoA; 4-coumaroyl-CoA + feruloylacetyl-CoA -> demethoxycurcumin + CO2 + CoA
Substrates and products: 4-coumaroyl-CoA + cinnamoyl-diketide-N-acetylcysteamine + H2O -> CoA + cinnamoyl-4-coumaroylmethane + N-acetylcysteamine; cinnamoyl-CoA + cinnamoyl-diketide-N-acetylcysteamine + H2O -> CoA + dicinnamoylmethane + N-acetylcysteamine (low activity)
KM: kinetic analysis of CURS, overview; 0.085 mM for 4-coumaroyl-CoA (pH 8.0, 37°C, with cinnamoyl-diketide-N-acetylcysteaminyl-CoA)
kcat: 3.15 s-1 for 4-coumaroyl-CoA (pH 8.0, 37°C, with cinnamoyl-diketide-N-acetylcysteaminyl-CoA)
Function: evolution (the enzyme belongs to the Type III polyketide synthase family); metabolism (the enzyme catalyzes a step in the curcuminoid biosynthesis, pathway overview); CURS can collaborate with curcumin synthase, DCS, EC 2.3.1.218, which provides the substrate feruloylacetyl-CoA from condensation of feruloyl-CoA and malonyl-CoA, overview
Source tissue: leaf; rhizome
pH optimum: 8 (assay at)
Temperature optimum: 37 °C (assay at)
Cloning: DNA and amino acid sequence determination and analysis, expression analysis by quantitative real-time PCR, recombinant expression as N-terminally His-tagged enzyme in Escherichia coli strain BL21(DE3)
Names used: curcumin synthase; CURS

Zhang, L.; Gao, B.; Wang, X.; Zhang, Z.; Liu, X.; Wang, J.; Mo, T.; Liu, Y.; Shi, S.; Tu, P. Identification of a new curcumin synthase from ginger and construction of a curcuminoid-producing unnatural fusion protein diketide-CoA synthase curcumin synthase (2016), RSC Adv., 6, 12519-12524 .
Organisms: Zingiber officinale
Protein: A5GZV8
Substrates and products: 4-coumaroyl-CoA + (4-coumaroyl)acetyl-CoA + H2O -> 2 CoA + bidemethoxycurcumin + CO2 (curcumin synthase (ZoCURS), in the presence of diketide-CoA synthase, can accept p-coumaroyl-CoA to produce bidemethoxycurcumin); cinnamoyl-CoA + cinnamoyl-acetyl-CoA + H2O -> 2 CoA + dicinnamoylmethane + CO2 (curcumin synthase (ZoCURS), in the presence of diketide-CoA synthase, can accept cinnamoyl-CoA to produce dicinnamoylmethane); when diketide-CoA synthase (DCS) and curcumin synthase (ZoCURS) are co-incubated in the presence of 3-(4-hydroxyphenyl)propionyl-CoA and malonyl-CoA, tetrahydrobisdemethoxycurcumin and 4-hydroxybenzylacetone are produced
Variants: a curcuminoid producing unnatural fusion protein diketide-CoA synthase:curcumin synthase is constructed
Molecular weight: 43240 Da (SDS-PAGE); 85470 Da (diketide-CoA synthase:CURS His-tagged at their N terminus are produced in Escherichia coli BL21 (DE3), SDS-PAGE)
Cloning: diketide-CoA synthase, curcumin synthase, and the unnatural fusion protein diketide-CoA synthase:CURS His-tagged at their N terminus are produced in Escherichia coli BL21 (DE3)
Purification: diketide-CoA synthase, curcumin synthase, and the unnatural fusion protein diketide-CoA synthase:curcumin synthase His-tagged at their N terminus are produced in Escherichia coli BL21 (DE3)
Application: synthesis (a curcuminoid producing unnatural fusion protein diketide-CoA synthase:curcumin synthase is constructed. The fusion protein may contribute to further understand the biosynthesis of curcuminoids in ginger but also be advantage to further manipulate the biosynthesis of curcuminoid analogs, particularly including tetrahydrobisdemethoxycurcumin (THBDC) and various dihydrocurcuminoid derivatives in microorganisms)
Names used: ZoCURS